Relations of Homo sapiens MAT1A in HumanCyc, through Pathway Commons
The pairs below are inferred automatically from reactions and complexes. Any citations are for those, not for the pair itself.

MAT1A catalyses a step that follows the step catalysed by METAP1 [PMID 7644482, 8770875, 9175157, 9482646, 10514445, 10644686 and 4 more]; METAP2 [PMID 7644482, 8770875, 8858118, 9175157, 9482646, 10514445 and 5 more]; MOCS1 [PMID 8770875, 9175157, 9482646, 10514445, 10644686, 11891227 and 2 more]; SLC6A18 [PMID 9175157, 19478081]; TYW1 [PMID 9175157].
MAT1A catalyses a step that precedes the step catalysed by ALKBH8 [PMID 9175157, 10514445, 10644686, 12163696, 20123966, 20308323]; ASMT [PMID 7989373, 8397829, 8574683, 9175157, 10514445, 10644686 and 2 more]; CARM1 [PMID 9175157, 17218272]; CMTR1 [PMID 9175157, 20713356]; CMTR2 [PMID 9175157, 21310715]; COMT [PMID 1847521, 6693904, 7057187, 7082642, 7703232, 8968737 and 10 more]; COQ3 [PMID 9175157, 10777520]; COQ5 [PMID 9175157]; DIMT1 [PMID 9175157]; DNMT1 [PMID 9175157]; DNMT3A [PMID 9175157]; DNMT3B [PMID 9175157]; EMG1 [PMID 9175157]; GAMT [PMID 2001229, 8651275, 9175157, 10514445, 10644686, 12163696]; GNMT [PMID 1711890, 2339986, 9175157, 10514445, 10644686, 10843803 and 3 more]; HNMT [PMID 1711890, 2339986, 7943261, 8145732, 9175157, 10514445 and 4 more]; ICMT [PMID 9175157, 10514445, 10644686, 12163696, 12750467, 14660603 and 13 more]; INMT [PMID 2897456, 3350800, 9175157, 10514445, 10552930, 10644686 and 1 more]; LCMT2 [PMID 9175157]; METTL1 [PMID 9175157]; METTL14 [PMID 9175157]; METTL3 [PMID 9175157]; MOCS1 [PMID 9175157, 10514445, 10644686, 11891227, 12163696, 15180982]; N6AMT1 [PMID 9175157, 10514445, 10644686, 12163696, 18539146, 21193388]; NNMT [PMID 1711890, 2339986, 8182091, 8575745, 9175157, 10514445 and 5 more].
MAT1A catalyses a step that precedes the step catalysed by NSUN2 [PMID 9175157, 17071714]; NTMT1 [PMID 9175157, 20481588]; PCMT1 [PMID 1556110, 3365422, 3571226, 3624258, 3941079, 7592526 and 5 more]; PEMT [PMID 3057511, 9175157, 10100195, 10514445, 10644686, 11420179 and 1 more]; PNMT [PMID 3372503, 9175157, 10514445, 10644686, 11900856, 12163696 and 1 more]; PRMT1 [PMID 9175157, 9545638]; PRMT2 [PMID 9175157, 19405910]; PRMT3 [PMID 9175157, 9642256, 10514445, 10644686, 10899106, 12163696 and 2 more]; PRMT5 [PMID 9175157, 9323129, 9323130, 10514445, 10601333, 10644686 and 10 more]; PRMT6 [PMID 9175157, 11724789]; PRMT7 [PMID 9175157, 15044439]; PRMT8 [PMID 9175157, 17925405]; PRMT9 [PMID 9175157, 25737013]; RNMT [PMID 9175157, 10347220]; TFB1M [PMID 9175157]; TFB2M [PMID 9175157]; TOMT [PMID 7057187, 9175157, 10514445, 10581325, 10644686, 12163696 and 3 more]; TPMT [PMID 657528, 2585022, 2758725, 4304985, 7682415, 8316220 and 18 more]; TRDMT1 [PMID 9175157, 16424344]; TRMT1 [PMID 9175157]; TRMT112 [PMID 9175157, 10514445, 10644686, 12163696, 18539146, 20123966 and 1 more]; TRMT2A [PMID 9175157]; TRMT2B [PMID 9175157]; TRMT44 [PMID 9175157, 10514445, 10644686, 12163696]; TRMT5 [PMID 9175157].
MAT1A catalyses a step that precedes the step catalysed by TRMT61A [PMID 9175157]; TRMT61B [PMID 9175157]; TSR3 [PMID 9175157, 10514445, 10644686, 12163696, 27084949]; TYW1 [PMID 9175157]; TYW3 [PMID 9175157]; WDR4 [PMID 9175157].